Organism: Homo sapiens
Source: HGNC, functional category of intercellular communication
Parent category: intracellular intercellular related

Members (4):
1. JPH1, JPH2, JPH3, JPH4

Category: junctophilin